diallyl phthalate
Hyas araneus, Comparative Toxicogenomics Database, MeSH C049098

Diallyl phthalate results in decreased activity of protein:
- ACHE (PMID 18599090)
